Vitamin K Metabolic Process 2 (Mouse)
Organism: Mus musculus
Type: Gene Ontology causal activity model

Activities:
1. prenyltransferase activity, enabled by Ubiad1 [mutant phenotype: PMID 25127365]
   geranylgeranyl diphosphate(3-) => diphosphate(3-)
   occurs in: endoplasmic reticulum membrane [PMID 25127365]
   part of: metabolic process (primary output menaquinone-4; primary input phylloquinone) [PMID 25127365]
   primary input: menadione
   primary output: menaquinone-4
Other statements:
- catalytic activity (part of metabolic process (primary output menaquinone-4; primary input phylloquinone); occurs in extracellular region; primary output menadione; primary input phylloquinone) [direct assay: PMID 34550377]
- oxidoreductase activity (part of metabolic process (primary output menaquinone-4; primary input phylloquinone); primary output Reduced Vitamin K; primary input menaquinone-4)

Gene products: Ubiad1